Steroid hormone biosynthesis in an organism that the file does not name
Subsystem of Published model mus_musculus, a genome-scale metabolic model of an organism that the file does not name. It holds 73 reactions.
The model file names no subsystems; reactions are grouped by the subsystem or pathway that their identifiers have in BiGG, VMH, KEGG or MetaCyc, so a group may be only a fragment of its pathway.

- NAD+_mt [mitochondria] + 3beta-Hydroxyandrost-5-en-17-one_mt [mitochondria] -> NADH_mt [cytosol] + H+_mt [cytosol] + Androst-4-ene-3,17-dione_mt [mitochondria]. 3beta-Hydroxyandrost-5-en-17-one:NAD+ 3-oxidoreductase, no gene assigned.
- NAD+_mt [mitochondria] + Pregnenolone_mt [mitochondria] <-> NADH_mt [cytosol] + H+_mt [cytosol] + Progesterone_mt [mitochondria]. Pregnenolone:NAD+ 3-oxidoreductase, no gene assigned.
- NAD+_mt [mitochondria] + 17alpha-Hydroxypregnenolone_mt [mitochondria] <-> NADH_mt [cytosol] + H+_mt [cytosol] + 17alpha-Hydroxyprogesterone_mt [mitochondria]. 17alpha-Hydroxypregnenolone:NAD+ 3-oxidoreductase, no gene assigned.
- NADPH_mt [mitochondria] + Oxygen_mt [cytosol] + H+_mt [cytosol] + Cholesterol_mt [mitochondria] -> H2O_mt [cytosol] + NADP+_mt [mitochondria] + 20alpha-Hydroxycholesterol_mt [mitochondria]. Cholesterol:oxygen oxidoreductase (side-chain-cleaving), no gene assigned.
- NADPH_mt [mitochondria] + Oxygen_mt [cytosol] + H+_mt [cytosol] + 20alpha-Hydroxycholesterol_mt [mitochondria] -> H2O_mt [cytosol] + NADP+_mt [mitochondria] + 20alpha,22beta-Dihydroxycholesterol_mt [mitochondria]. 2NAalpha-Hydroxycholesterol:oxygen oxidoreductase, no gene assigned.
- Oxygen_mt [cytosol] + 20alpha,22beta-Dihydroxycholesterol_mt [mitochondria] -> Pregnenolone_mt [mitochondria] + 4-Methylpentanal_mt [mitochondria]. 2NAalpha,22beta-Dihydroxycholesterol,ferredoxin:oxygen oxidoreductase, no gene assigned.
- NADPH_mt [mitochondria] + Oxygen_mt [cytosol] + H+_mt [cytosol] + 17alpha,20alpha-Dihydroxycholesterol_mt [mitochondria] -> H2O_mt [cytosol] + NADP+_mt [mitochondria] + 4-Methylpentanal_mt [mitochondria] + 17alpha-Hydroxypregnenolone_mt [mitochondria]. 17alpha,2NAalpha-Dihydroxycholesterol:oxygen oxidoreductase, no gene assigned.
- NADPH_mt [mitochondria] + Oxygen_mt [cytosol] + H+_mt [cytosol] + 22beta-Hydroxycholesterol_mt [mitochondria] -> H2O_mt [cytosol] + NADP+_mt [mitochondria] + 20alpha,22beta-Dihydroxycholesterol_mt [mitochondria]. 22beta-Hydroxycholesterol:oxygen oxidoreductase, no gene assigned.
- Pregnenolone <-> NADH + H+ + Progesterone in the cytosol. Pregnenolone:NAD+ 3-oxidoreductase, no gene assigned.
- NADH + H+ + Progesterone -> 20alpha-Hydroxy-4-pregnen-3-one in the cytosol. 2NAalpha-Hydroxy-4-pregnen-3-one:NAD+ 2NA-oxidoreductase, no gene assigned.
- NADPH + H+ + Progesterone -> 20alpha-Hydroxy-4-pregnen-3-one in the cytosol. 2NAalpha-Hydroxy-4-pregnen-3-one:NADP+ 2NA-oxidoreductase, no gene assigned.
- Oxygen + Reduced acceptor + Progesterone -> H2O + Acceptor + 17alpha-Hydroxyprogesterone in the cytosol. Progesterone,hydrogen-donor:oxygen oxidoreductase, no gene assigned.
- NADPH + H+ + 17alpha-Hydroxyprogesterone -> 17alpha,20alpha-Dihydroxypregn-4-en-3-one in the cytosol. 17alpha,2NAalpha-Dihydroxypregn-4-en-3-one:NADP+ 2NA-oxidoreductase, no gene assigned.
- Oxygen + Reduced acceptor + 17alpha-Hydroxyprogesterone -> H2O + Acceptor + 11-Deoxycortisol in the cytosol. 17alpha-Hydroxyprogesterone,hydrogen-donor:oxygen oxidoreductase, no gene assigned.
- Oxygen + Reduced ferredoxin + 11-Deoxycortisol -> H2O + Oxidized ferredoxin + Cortisol in the cytosol. Steroid,reduced ferredoxin:oxygen oxidoreductase (11-hydroxylating), no gene assigned.
- Cortisol -> NADH + H+ + Cortisone in the cytosol. Cortisol:NAD+ 11-oxidoreductase, no gene assigned.
- Cortisol -> NADPH + H+ + Cortisone in the cytosol. Cortisol:NADP+ 11-oxidoreductase, no gene assigned.
- 17alpha-Hydroxypregnenolone <-> NADH + H+ + 17alpha-Hydroxyprogesterone in the cytosol. 17alpha-Hydroxypregnenolone:NAD+ 3-oxidoreductase, no gene assigned.
- NADPH + Oxygen + H+ + 17alpha-Hydroxyprogesterone -> H2O + 21-Deoxycortisol in the cytosol. Steroid,reduced-adrenal-ferredoxin:oxygen oxidoreductase, no gene assigned.
- Oxygen + Reduced acceptor + 21-Deoxycortisol -> H2O + Acceptor + Cortisol in the cytosol. 21-Deoxycortisol,hydrogen-donor:oxygen oxidoreductase, no gene assigned.
- Oxygen + Reduced acceptor + Progesterone -> H2O + Acceptor + 11-Deoxycorticosterone in the cytosol. Progesterone,hydrogen-donor:oxygen oxidoreductase (21-hydroxylating), no gene assigned.
- Oxygen + Reduced ferredoxin + 11-Deoxycorticosterone -> H2O + Oxidized ferredoxin + Corticosterone in the cytosol. 11-Deoxycorticosterone,reduced ferredoxin:oxygen oxidoreductase, no gene assigned.
- Oxygen + Reduced adrenal ferredoxin + Corticosterone -> H2O + Oxidized adrenal ferredoxin + 18-Hydroxycorticosterone in the cytosol. Corticosterone,reduced-adrenal-ferredoxin:oxygen oxidoreductase, no gene assigned.
- Corticosterone -> NADH + H+ + 11-Dehydrocorticosterone in the cytosol. Corticosterone:NAD+ 11-oxidoreductase, no gene assigned.
- Corticosterone -> NADPH + H+ + 11-Dehydrocorticosterone in the cytosol. Corticosterone:NADP+ 11-oxidoreductase, no gene assigned.
- Reduced acceptor + Progesterone -> Acceptor + 5beta-Pregnane-3,20-dione in the cytosol. 5beta-Pregnane-3,2NA-dione:(acceptor) delta4-oxidoreductase, no gene assigned.
- Oxygen + Reduced ferredoxin + Progesterone -> H2O + Oxidized ferredoxin + 11beta-Hydroxyprogesterone in the cytosol. Progesterone,reduced ferredoxin:oxygen oxidoreductase, no gene assigned.
- Oxygen + Reduced acceptor + 11beta-Hydroxyprogesterone -> H2O + Acceptor + Corticosterone in the cytosol. 11beta-Hydroxyprogesterone,hydrogen-donor:oxygen oxidoreductase, no gene assigned.
- Oxygen + Reduced acceptor + 11beta-Hydroxyprogesterone -> H2O + Acceptor + 21-Deoxycortisol in the cytosol. Steroid,hydrogen-donor:oxygen oxidoreductase, no gene assigned.
- NADPH + H+ + Progesterone -> 5beta-Pregnane-3,20-dione in the cytosol. 3-Oxo-5beta-steroid:NADP+ delta4-oxidoreductase;, no gene assigned.
- Estradiol-17beta <-> NADH + H+ + Estrone in the cytosol. Estradiol-17beta:NAD+ 17-oxidoreductase, no gene assigned.
- 3'-Phosphoadenylyl sulfate + Estrone -> Adenosine 3',5'-bisphosphate + Estrone 3-sulfate in the cytosol. 3'-Phosphoadenylylsulfate:estrone 3-sulfotransferase, no gene assigned.
- Estradiol-17beta <-> NADPH + H+ + Estrone in the cytosol. Estradiol-17beta:NADP+ 17-oxidoreductase, no gene assigned.
- UDP-glucuronate + Estrone -> UDP + Estrone glucuronide in the cytosol. UDPglucuronate beta-D-glucuronosyltransferase(acceptor-unspecific), no gene assigned.
- UDP-glucuronate + Androsterone -> UDP + Androsterone glucuronide in the cytosol. UDPglucuronate beta-D-glucuronosyltransferase(acceptor-unspecific), no gene assigned.
- Androst-5-ene-3beta,17beta-diol -> NADH + H+ + Testosterone in the cytosol. Testosterone delta5-delat4-isomerase;, no gene assigned.
- Testosterone <-> NADPH + H+ + Androst-4-ene-3,17-dione in the cytosol. Testosterone:NADP+ 17-oxidoreductase, no gene assigned.
- Reduced acceptor + Androst-4-ene-3,17-dione -> Acceptor + 5beta-Androstane-3,17-dione in the cytosol. 5beta-Androstane-3,17-dione:(acceptor) delta4-oxidoreductase, no gene assigned.
- NADPH + Oxygen + H+ + Androst-4-ene-3,17-dione -> H2O + 19-Hydroxyandrost-4-ene-3,17-dione in the cytosol. Aromatase, no gene assigned.
- Oxygen + Androst-4-ene-3,17-dione + Reduced adrenal ferredoxin -> H2O + Oxidized adrenal ferredoxin + 11beta-Hydroxyandrost-4-ene-3,17-dione in the cytosol. Androstenedione,reduced-adrenal-ferredoxin:oxygen oxidoreductase, no gene assigned.
- 11beta-Hydroxyandrost-4-ene-3,17-dione -> NADPH + H+ + Adrenosterone in the cytosol. 11beta-Hydroxyandrost-4-ene-3,17-dione:NADP+ 11-oxidoreductase, no gene assigned.
- Reduced acceptor + Testosterone -> Acceptor + 17beta-Hydroxyandrostan-3-one in the cytosol. 17beta-Hydroxyandrostan-3-one:(acceptor) delta4-oxidoreductase, no gene assigned.
- Reduced acceptor + Testosterone -> Acceptor + 5beta-Dihydrotestosterone in the cytosol. 5beta-Dihydrotestosterone:(acceptor) delta4-oxidoreductase, no gene assigned.
- NADPH + Oxygen + H+ + Testosterone -> H2O + 19-Hydroxytestosterone in the cytosol. Aromatase, no gene assigned.
- UDP-glucuronate + Testosterone -> UDP + Testosterone glucuronide in the cytosol. UDPglucuronate beta-D-glucuronosyltransferase(acceptor-unspecific), no gene assigned.
- NAD+_mt [mitochondria] + Androst-5-ene-3beta,17beta-diol_mt [mitochondria] -> NADH_mt [cytosol] + H+_mt [cytosol] + Testosterone_mt [mitochondria]. Testosterone delta5-delat4-isomerase;, no gene assigned.
- NADPH_mt [mitochondria] + Oxygen_mt [cytosol] + Cholesterol_mt [mitochondria] -> H2O_mt [cytosol] + NADP+_mt [mitochondria] + 22beta-Hydroxycholesterol_mt [mitochondria]. rxn11562, no gene assigned.
- NAD+_mt [mitochondria] + 11beta,17alpha,21-Trihydroxypregnenolone_mt [mitochondria] -> NADH_mt [cytosol] + H+_mt [cytosol] + Cortisol_mt [mitochondria]. Cortisol delta5-delat4-isomerase;, no gene assigned.
- UDP-glucuronate + Estradiol-17beta -> UDP + Estradiol-17beta 3-glucuronide in the cytosol. UDPglucuronate beta-D-glucuronosyltransferase(acceptor-unspecific), no gene assigned.
- Oxygen + Reduced acceptor + Pregnenolone -> H2O + Acceptor + 17alpha-Hydroxypregnenolone in the cytosol. Pregnenolone,hydrogen-donor:oxygen oxidoreductase, no gene assigned.
- NADPH + Oxygen + H+ + 17alpha-Hydroxypregnenolone -> H2O + 17alpha,21-Dihydroxypregnenolone in the cytosol. 17alpha-Hydroxypregnenolone,hydrogen-donor:oxygen oxidoreductase, no gene assigned.
- 17alpha,21-Dihydroxypregnenolone -> NADH + H+ + 11-Deoxycortisol in the cytosol. 11-Deoxycortisol delta5-delat4-isomerase;, no gene assigned.
- NADPH + Oxygen + H+ + 17alpha,21-Dihydroxypregnenolone -> H2O + 11beta,17alpha,21-Trihydroxypregnenolone in the cytosol. 17alpha,21-Dihydroxypregnenolone:oxygen oxidoreductase, no gene assigned.
- 11beta,17alpha,21-Trihydroxypregnenolone -> NADH + H+ + Cortisol in the cytosol. Cortisol delta5-delat4-isomerase;, no gene assigned.
- Oxygen + Reduced acceptor + Pregnenolone -> H2O + Acceptor + 21-Hydroxypregnenolone in the cytosol. Pregnenolone,hydrogen-donor:oxygen oxidoreductase (21-hydroxylating), no gene assigned.
- 21-Hydroxypregnenolone -> NADH + H+ + 11-Deoxycorticosterone in the cytosol. 21-Hydroxypregnenolone:NAD+ 3-oxidoreductase, no gene assigned.
- NAD+_mt [mitochondria] + 21-Hydroxypregnenolone_mt [mitochondria] -> NADH_mt [cytosol] + H+_mt [cytosol] + 11-Deoxycorticosterone_mt [mitochondria]. 21-Hydroxypregnenolone:NAD+ 3-oxidoreductase, no gene assigned.
- UDP-glucuronate + 3alpha-Hydroxy-5beta-androstan-17-one -> UDP + Etiocholan-3alpha-ol-17-one 3-glucuronide in the cytosol. UDPglucuronate beta-D-glucuronosyltransferase(acceptor-unspecific), no gene assigned.
- UDP-glucuronate + 2-Methoxyestrone -> UDP + 2-Methoxyestrone 3-glucuronide in the cytosol. UDPglucuronate beta-D-glucuronosyltransferase(acceptor-unspecific), no gene assigned.
- NAD+_mt [mitochondria] + 16alpha-Hydroxydehydroepiandrosterone_mt [mitochondria] -> NADH_mt [cytosol] + H+_mt [cytosol] + 16alpha-Hydroxyandrost-4-ene-3,17-dione_mt [mitochondria]. 16alpha-Hydroxyandrost-4-ene-3,17-dione delta5-delat4-isomerase;, no gene assigned.
- Estriol <-> NADH + H+ + 16alpha-Hydroxyestrone in the cytosol. Estriol:NAD+ 17-oxidoreductase, no gene assigned.
- Estriol <-> NADPH + H+ + 16alpha-Hydroxyestrone in the cytosol. Estriol:NADP+ 17-oxidoreductase, no gene assigned.
- UDP-glucuronate + Estriol -> UDP + 16-Glucuronide-estriol in the cytosol. UDPglucuronate beta-D-glucuronosyltransferase(acceptor-unspecific), no gene assigned.
- S-Adenosyl-L-methionine + 2-Hydroxyestradiol-17beta -> S-Adenosyl-L-homocysteine + 2-Methoxyestradiol-17beta in the cytosol. rxn03260, no gene assigned.
- UDP-glucuronate + 2-Methoxyestradiol-17beta -> UDP + 2-Methoxy-estradiol-17beta 3-glucuronide in the cytosol. UDPglucuronate beta-D-glucuronosyltransferase(acceptor-unspecific), no gene assigned.
- Tetrahydrocorticosterone -> NADPH + H+ + 3alpha,21-Dihydroxy-5beta-pregnane-11,20-dione in the cytosol. Tetrahydrocorticosterone:NADP+ 11-oxidoreductase, no gene assigned.
- NAD+_mt [mitochondria] + 17alpha,21-Dihydroxypregnenolone_mt [mitochondria] -> NADH_mt [cytosol] + H+_mt [cytosol] + 11-Deoxycortisol_mt [mitochondria]. 11-Deoxycortisol delta5-delat4-isomerase;, no gene assigned.
- NADPH + Oxygen + H+ + 20alpha-Hydroxycholesterol -> H2O + 17alpha,20alpha-Dihydroxycholesterol in the cytosol. 2NAalpha-Hydroxycholesterol,hydrogen-donor:oxygen oxidoreductase, no gene assigned.
- 3beta-Hydroxyandrost-5-en-17-one -> NADH + H+ + Androst-4-ene-3,17-dione in the cytosol. 3beta-Hydroxyandrost-5-en-17-one:NAD+ 3-oxidoreductase, no gene assigned.
- H2O + 3beta-Hydroxyandrost-5-en-17-one 3-sulfate -> Sulfate + 3beta-Hydroxyandrost-5-en-17-one in the cytosol. 3beta-Hydroxyandrost-5-en-17-one 3-sulfate sulfohydrolase, no gene assigned.
- 3'-Phosphoadenylyl sulfate + 3beta-Hydroxyandrost-5-en-17-one -> Adenosine 3',5'-bisphosphate + 3beta-Hydroxyandrost-5-en-17-one 3-sulfate in the cytosol. 3'-phosphoadenylylsulfate:alcohol sulfotransferase, no gene assigned.
- NADPH + Oxygen + H+ + 3beta-Hydroxyandrost-5-en-17-one -> H2O + 16alpha-Hydroxydehydroepiandrosterone in the cytosol. rxn02448, no gene assigned.
- 16alpha-Hydroxydehydroepiandrosterone -> NADH + H+ + 16alpha-Hydroxyandrost-4-ene-3,17-dione in the cytosol. 16alpha-Hydroxyandrost-4-ene-3,17-dione delta5-delat4-isomerase;, no gene assigned.